Equation: solabiose + phosphate = D-galactose + alpha-D-glucose 1-phosphate
Left side:
- solabiose [β-D-Glcp-(1→3)-D-Galp]: CHEBI:155139; formula C12H22O11, charge 0; SMILES OC[C@H]1OC(O)[C@H](O)[C@@H](O[C@@H]2O[C@H](CO)[C@@H](O)[C@H](O)[C@H]2O)[C@H]1O
- phosphate [hydrogenphosphate]: CHEBI:43474; formula HO4P, charge -2; SMILES O=P([O-])([O-])O
Right side:
- D-galactose [D-galactopyranose]: CHEBI:4139; formula C6H12O6, charge 0; SMILES OC[C@H]1OC(O)[C@H](O)[C@@H](O)[C@H]1O
- alpha-D-glucose 1-phosphate [α-D-glucose 1-phosphate(2−)]: CHEBI:58601; formula C6H11O9P, charge -2; SMILES O=P([O-])([O-])O[C@H]1O[C@H](CO)[C@@H](O)[C@H](O)[C@H]1O
Reaction SMILES (left to right): OC[C@H]1OC(O)[C@H](O)[C@@H](O[C@@H]2O[C@H](CO)[C@@H](O)[C@H](O)[C@H]2O)[C@H]1O.O=P([O-])([O-])O>>OC[C@H]1OC(O)[C@H](O)[C@@H](O)[C@H]1O.O=P([O-])([O-])O[C@H]1O[C@H](CO)[C@@H](O)[C@H](O)[C@H]1O
Status: approved, chemically balanced.

Enzymes curated in Swiss-Prot (1 proteins, 1 organisms):
- Paenibacillus borealis: PBOR_28850 (A0A089LI24; experimental; PMID:34997180)

Literature: PMID:34997180

Enzyme classification: EC 2.4.1.389, solabiose phosphorylase
Cross-references: KEGG R13002; MetaCyc RXN-23100
Rhea entry RHEA:74239.
